lymphangiogenesis enabled by sox18 Drer
Organism: Danio rerio
Type: Gene Ontology causal activity model

Activities:
1. activity of sox18 [mutant phenotype: PMID 37759531]
   is causally upstream of or within lymphangiogenesis [mutant phenotype: PMID 37759531]
2. activity of vegfc [genetic interaction: PMID 37759531]
   is causally upstream of or within lymphangiogenesis [genetic interaction: PMID 37759531]
Other statements:
- lymphangiogenesis
- molecular_function
- sox18

Gene products: sox18, vegfc